# hsa-miR-181d-5p
Organism: Homo sapiens
Identifier: MIMAT0002821

Regulation collected from pathway and interaction resources:
1. EGR1 (Early growth response protein 1) induces transcription of hsa-miR-181d-5p [TransmiR; PMID 25535255]
2. MYCN (N-myc proto-oncogene protein) induces transcription of hsa-miR-181d-5p [TransmiR; PMID 27167114]
3. RUNX1 (Runt-related transcription factor 1) represses transcription of hsa-miR-181d-5p [TransmiR; PMID 19826043]
4. THRA (Thyroid hormone receptor alpha) regulates transcription of hsa-miR-181d-5p [TransmiR; PMID 24103759]